Pyridoxine 5'-phosphate biosynthesis in Cyanothece sp. (strain PCC 7425 / ATCC 29141)

Class: Cofactor biosynthesis

Sub-pathway: pyridoxine 5'-phosphate from D-erythrose 4-phosphate
Step 5 of 5: Pyridoxine 5'-phosphate synthase, gene pdxJ (Cyan7425_4547), UniProt B8HKL1, EC 2.6.99.2
  3-amino-2-oxopropyl phosphate + 1-deoxy-D-xylulose 5-phosphate = pyridoxine 5'-phosphate + phosphate + 2 H2O + H(+) [RHEA:15265]
  Location: Cytoplasm
  Evidence for the pathway: by sequence model
